Operon: yheO-tusDCB
Species: Escherichia coli K-12 MG1655
Database: RegulonDB 14.5
Location: 3474678-3476440, reverse strand
Promoter sequences: the transcription start is the capital letter

Genes in order:
1. yheO (b3346): DNA-binding transcriptional regulator YheO
2. tusD (b3345): sulfurtransferase complex subunit TusD
3. tusC (b3344): sulfurtransferase complex subunit TusC
4. tusB (b3343): sulfurtransferase complex subunit TusB

Transcription units:
- yheO, tusD, tusC, tusB, from promoter yheOp1, start -66 from yheO, sequence ttacaggccggatataattagtgctggaaagcggaacctccgctgtattaatttagttacCcgcatcattaatgagcctgc. Weak evidence.
- yheO, tusD, tusC, tusB, from promoter yheOp2, start -101 from yheO, sequence aagaaccgccgcctgaccaggcggcggtttttttattacaggccggatataattagtgctGgaaagcggaacctccgctgt. Weak evidence.
